# DNMT1-E2F1-HDAC1-RB1 complex

Organism: Homo sapiens
Source: CORUM
Cell line: HeLa cells
Purification: coimmunoprecipitation; cosedimentation; western blot
Reference: PMID 10888886

DNMT1 forms a complex with Rb, E2F1 and HDAC1 and represses transcription from E2F-responsive promoters (PMID: 10888886).

Subunits (4):
- DNMT1 (DNA methyltransferase 1): DNA (cytosine-5)-methyltransferase 1
- E2F1 (E2F transcription factor 1): Transcription factor E2F1
- HDAC1 (histone deacetylase 1): Histone deacetylase 1
- RB1 (RB transcriptional corepressor 1): Retinoblastoma-associated protein

Functions: DNA (cytosine-5-)-methyltransferase activity; transcription factor binding; histone deacetylase binding; negative regulation of DNA-templated transcription
Drugs: Inhibition of deacetylase activity with trichostatin A (TSA), a potent inhibitor of histone deacetylase activity, relieved transcriptional repression mediated by Gal4-Rb, but only partially relieved the Gal4-DNMT1-mediated repression, suggesting that repression by DNMT1 is at least in part due to recruitment of histone deacetylase (PMID: 10888886). The two DNMT inhibitors azacitidine (5-Aza) and decitabine are hypomethylating agents (HMAs) currently approved for clinical use (PMID: 29301553). They are the most commonly used nucleoside agents in cancer. After cellular uptake, the first limiting step is the ATP-dependent phosphorylation of nucleosides to form monophosphorylated nucleotides. These monophosphorylated nucleotides are incorporated into DNA in the place of cytosine. Then, DNMTs recognize the azacytosine-guanine dinucleotide and catalyze the methylation reaction by forming a covalent bond with the cytosine ring. The covalent complex at C6 cannot be resolved through b-elimination, because of the presence of a nitrogen atom at position 5. Covalently trapped DNMTs are degraded, resulting in the depletion of cellular DNMTs (PMID: 34452630). Zebularine is a DNMT1-specific mechanistic inhibitor (PMID: 17085482).
